Imipramine
Rattus norvegicus, Comparative Toxicogenomics Database, MeSH D007099

Imipramine affects the expression of mRNA:
- Aadat, ABCB1, Aldh1a1, ALDH1A4, Apoa4, Bhmt, Cdkn2c, Ces2, Cmtm6, Cpped1, Crem, Cyp2a1, Cyp2b15, Cyp3a23-3a1, Cyp4f1, Dcaf8, Eif4b, Ephx1, Erp29, Gckr, Gls2, Got2, Grb14, Hal, Hmgb2, Il33, Lox, Macroh2a1, Manba, Mlx, Mrps18b, Msmo1, Nrep, Oaf, Pc, Pecr, Por, Rbl2, RT1-S3, Sh3gl3, Slc6a6, Slco1a4, St13, Stbd1, Stmn1, Sult2a6, Tex261, Timm10b, Uba52, Ugt1a1, Ugt2a1, Ugt2b1 (PMID 18355885)
- Htr1a (PMID 17617388)

Imipramine results in decreased activity of protein:
- Adrb1 (PMID 2868116)
- Hmbs (PMID 10416826)
- Kcnn2 (PMID 10915830)
- Slc6a4 (PMID 18561912)

Imipramine results in increased expression of mRNA:
- Bdnf (PMID 17950272)
- Creb1 (PMID 8601816)
- Serpini1 (PMID 16637596)

Imipramine results in decreased expression of protein:
- Cnr1 (PMID 28866072)
- Tac1 (PMID 8955926)

Imipramine results in decreased expression of mRNA:
- Fos (PMID 7612155)
- Gap43 (PMID 17950272)

Imipramine affects the expression of protein:
- Bdnf (PMID 17617388)

Imipramine results in increased expression of protein:
- Cnr2 (PMID 28866072)

Imipramine affects the activity of protein:
- Crh (PMID 2553044)

Imipramine results in increased expression of mRNA alternative form:
- Hspa8 (PMID 10425221)

Imipramine results in increased expression of protein alternative form:
- Hspa8 (PMID 10425221)

Imipramine results in decreased expression of:
- Htr2a (PMID 2553044)

Imipramine results in decreased localization of protein:
- Kcnh2 (PMID 21525004)

Interactions in context:
- [Imipramine co-treated with Idazoxan] results in decreased activity of ADRB1 protein (PMID 2868116)
- [Imipramine co-treated with Yohimbine] results in decreased activity of ADRB1 protein (PMID 2868116)
- Rolipram promotes the reaction [Imipramine results in increased expression of BDNF mRNA] (PMID 8601816)
- Imipramine inhibits the reaction [Streptozocin results in increased activity of CAT protein] (PMID 34352274)
- Rolipram promotes the reaction [Imipramine results in increased expression of CREB1 mRNA] (PMID 8601816)
- 2-(2-amino-3-methoxyphenyl)-4H-1-benzopyran-4-one inhibits the reaction [Imipramine binds to and results in increased activity of MAPK1 protein] (PMID 20484120)
- Imipramine binds to and results in increased activity of MAPK1 protein (PMID 20484120)
- 2-(2-amino-3-methoxyphenyl)-4H-1-benzopyran-4-one inhibits the reaction [Imipramine binds to and results in increased activity of MAPK3 protein] (PMID 20484120)
- Imipramine binds to and results in increased activity of MAPK3 protein (PMID 20484120)
- Imipramine inhibits the reaction [Ethanol results in increased activity of PPP2CA protein] (PMID 20224005)
- Imipramine inhibits the reaction [lipopolysaccharide, E coli O55-B5 results in increased expression of TNF protein] (PMID 30529211)
- Imipramine promotes the reaction [caryophyllene inhibits the reaction [lipopolysaccharide, E coli O55-B5 results in increased expression of TNF protein]] (PMID 30529211)

Effects on cell and tissue processes:
- Imipramine results in decreased cell death, in Dentate Gyrus (PMID 20036317)
- Imipramine results in increased cell population proliferation, in Hippocampus (PMID 18423635)
- Imipramine results in increased cell population proliferation, in Dentate Gyrus (PMID 20036317)
- Imipramine inhibits the reaction [lipopolysaccharide, E coli O55-B5 results in decreased cellular metabolic process], in Brain, Neuroglia, Cell Line, Transformed (PMID 30529211)
- Imipramine promotes the reaction [caryophyllene inhibits the reaction [lipopolysaccharide, E coli O55-B5 results in decreased cellular metabolic process]], in Brain, Neuroglia, Cell Line, Transformed (PMID 30529211)
- Imipramine promotes the reaction [M8OI compound results in decreased cellular metabolic process], in Pancreas, Cell Line (PMID 36603777)
- Imipramine results in increased excitatory postsynaptic potential, in Somatosensory Cortex, Pyramidal Cells (PMID 8385746)
- Imipramine inhibits the reaction [[lipopolysaccharide, E coli O55-B5 affects glutathione metabolic process] which results in decreased abundance of Glutathione], in Brain, Neuroglia, Cell Line, Transformed (PMID 30529211)
- Imipramine inhibits the reaction [[Streptozocin affects glutathione metabolic process] which results in decreased abundance of Glutathione], in Hippocampus (PMID 34352274)
- Imipramine promotes the reaction [caryophyllene inhibits the reaction [[lipopolysaccharide, E coli O55-B5 affects glutathione metabolic process] which results in decreased abundance of Glutathione]], in Brain, Neuroglia, Cell Line, Transformed (PMID 30529211)
- Imipramine inhibits the reaction [[Flavin Mononucleotide co-treated with Sodium Chloride co-treated with Edetic Acid co-treated with ammonium ferrous sulfate co-treated with NADP metabolite co-treated with Enzymes and Coenzymes] results in increased lipid oxidation] (PMID 106178)
- Imipramine inhibits the reaction [[[Flavin Mononucleotide co-treated with Sodium Chloride co-treated with Edetic Acid co-treated with ammonium ferrous sulfate co-treated with NADP metabolite co-treated with Enzymes and Coenzymes] results in increased lipid oxidation] which results in increased abundance of Malondialdehyde] (PMID 106178)
- Imipramine inhibits the reaction [[lipopolysaccharide, E coli O55-B5 affects nitric oxide metabolic process] which results in increased abundance of Nitric Oxide], in Brain, Neuroglia, Cell Line, Transformed (PMID 30529211)
- Imipramine promotes the reaction [caryophyllene inhibits the reaction [[lipopolysaccharide, E coli O55-B5 affects nitric oxide metabolic process] which results in increased abundance of Nitric Oxide]], in Brain, Neuroglia, Cell Line, Transformed (PMID 30529211)
- Imipramine inhibits the reaction [Ethanol inhibits the reaction [Hydrogen Peroxide results in increased positive regulation of protein serine/threonine kinase activity]], in Hepatocytes, Cell Line, Tumor (PMID 20224005)
- Imipramine inhibits the reaction [[lipopolysaccharide, E coli O55-B5 affects reactive oxygen species metabolic process] which results in increased abundance of Reactive Oxygen Species], in Brain, Neuroglia, Cell Line, Transformed (PMID 30529211)
- Imipramine promotes the reaction [caryophyllene inhibits the reaction [[lipopolysaccharide, E coli O55-B5 affects reactive oxygen species metabolic process] which results in increased abundance of Reactive Oxygen Species]], in Brain, Neuroglia, Cell Line, Transformed (PMID 30529211)
- Imipramine affects the reaction [Clonidine affects regulation of blood pressure], in Cardiovascular System (PMID 1171051)
- Imipramine inhibits the reaction [Streptozocin results in decreased swimming behavior] (PMID 34352274)
